Model for the effect of CRY on TIM
Photic Signaling by Cryptochrome in the Drosophila Circadian System. Fang-Ju Lin, et al. Mol Cell Biol. 2001 Nov;21(21):7287-7294. PMC99903, F8

Model for the effect of CRY on TIM. The light-induced conformation of CRY promotes TIM ubiquitination, perhaps through direct interaction with TIM. This conformation of CRY also signals to a degradation pathway through a DPI-sensitive electron transport mechanism. As a result, both CRY and TIM are degraded (although TIM degradation is not observed in S2 cells, light-induced TIM degradation in flies is CRY dependent [] [Fig. ]). We assume that, like other photoreceptors, CRY is eventually deactivated. Overexpression of CRY may favor its deactivation, resulting in decreased TIM ubiquitination in S2 cells and decreased degradation in flies (Fig. ). We suggest that the inactive CRY actively inhibits TIM ubiquitination, a mechanism by which CRY could also control TIM ubiquitination in the dark (see Discussion). FADH, reduced flavin adenine dinucleotide.

Candidate Drosophila melanogaster genes, from OCR of the figure and alias matching: Dark, tim, cry
